Receptor: IL12RB1
Organism: Homo sapiens
Protein name: Interleukin-12 receptor subunit beta-1

Ligands in cell-cell communication lists:
IL12A (Interleukin-12 subunit alpha): listed by Baccin 2019 (via LIANA), CellCall (via LIANA), CellTalkDB, Cellinker (via LIANA), ConnectomeDB2025, Guide to Pharmacology (via LIANA), HPMR (via LIANA), LRdb, NicheNet v1, NicheNet v2, OmniPath ligrecextra, Pavlicev 2017, Qiao 2014, Ramilowski 2015, connectomeDB2020, iTALK; secreted ligand; inferred from the human pair; literature supported; stimulation; cytokine; PMID 11086056, 7911493, 8943050, 12023369, 11114383, 7527811, 23331499
IL12B (Interleukin-12 subunit beta): listed by Baccin 2019 (via LIANA), CellCall (via LIANA), CellTalkDB, ConnectomeDB2025, Guide to Pharmacology (via LIANA), HPMR (via LIANA), LRdb, NicheNet v1, NicheNet v2, OmniPath ligrecextra, Pavlicev 2017, Qiao 2014, Ramilowski 2015, connectomeDB2020, iTALK; secreted ligand; literature supported; stimulation; cytokine; PMID 7843232, 7527811, 29287995, 11086056, 7911493, 33606986, 8943050, 38287195
IL23A (Interleukin-23 subunit alpha): listed by Baccin 2019 (via LIANA), CellCall (via LIANA), CellTalkDB, ConnectomeDB2025, EMBRACE (via LIANA), Guide to Pharmacology (via LIANA), HPMR (via LIANA), LRdb, NicheNet v1, NicheNet v2, OmniPath ligrecextra, Qiao 2014, Ramilowski 2015, connectomeDB2020, iTALK; secreted ligand; literature supported; stimulation; cytokine; PMID 12023369, 11114383, 12671732, 18988627, 23331499
IL23R (Interleukin-23 receptor): listed by Cellinker (via LIANA)